pipecolic acid
Mus musculus, Comparative Toxicogenomics Database, MeSH C031345

Effects on cell and tissue processes:
- [bisphenol F affects heterocycle metabolic process] which results in increased abundance of pipecolic acid, in Liver (PMID 38685157)
- [Doxorubicin affects L-pipecolic acid biosynthetic process] which affects the abundance of pipecolic acid, in Serum (PMID 36587877)
- [fuzi drug herbal co-treated with Huang Qi] affects the reaction [[Doxorubicin affects L-pipecolic acid biosynthetic process] which affects the abundance of pipecolic acid], in Serum (PMID 36587877)
- Huang Qi affects the reaction [[Doxorubicin affects L-pipecolic acid biosynthetic process] which affects the abundance of pipecolic acid], in Serum (PMID 36587877)
